HGF signaling pathway ( HGF signaling pathway )
Source: INOH, through Pathway Commons. Organism: Homo sapiens.
Genes (30): CRK, CRKL, DOCK1, GAB1, GRB2, HGF, HRAS, KRAS, MET, NRAS, PIK3CA, PIK3CB, PIK3CD, PIK3R1, PLCG1, PLCG2, PTPN11, RAC1, RAC2, RAC3, RAF1, RAP1A, RAP1B, RAPGEF1, SHC1, SHC2, SHC3, SOS1, SOS2, SRC
Small molecules (1): GTP
The pairs below are inferred automatically from reactions and complexes. Any citations are for those, not for the pair itself. Where INOH names a whole class, such as kinases, every member is listed, tested or not.

Relations between its molecules:
- GTP affects RAF1 [PMID 1386920, 1639773, 1708096, 1990291, 1996324, 7758431 and 48 more].
- DOCK1 changes the state of RAC1 [PMID 7479768, 7627555, 7721814, 7753201, 7980444, 8276860 and 206 more]; RAC2 [PMID 7479768, 10847683, 11114738, 11704860, 11919634, 14675773 and 16 more]; RAC3 [PMID 11114738].
- HRAS changes the state of RAF1 [PMID 1386920, 1639773, 1708096, 1990291, 1996324, 7758431 and 49 more].
- Each of KRAS, NRAS changes the state of RAF1 [PMID 1386920, 1639773, 1708096, 1990291, 1996324, 7758431 and 45 more].
- MET changes the state of SHC1 [PMID 1374684, 1381348, 2466336, 2833705, 7543144, 7624799 and 211 more].
- RAPGEF1 changes the state of RAP1A [PMID 9560161, 10657627, 10753869, 10976102, 11114738, 11124936 and 21 more]; RAP1B [PMID 10657627, 10753869, 10976102, 11114738, 11278445, 11466412 and 19 more].
- SOS1 changes the state of HRAS [PMID 1371879, 1377053, 1379346, 1460037, 1532814, 1549362 and 261 more]; KRAS [PMID 1371879, 1377053, 1460037, 1532814, 1569084, 1604323 and 153 more]; NRAS [PMID 1371879, 1377053, 1460037, 1532814, 1569084, 1604323 and 150 more].
- SOS2 changes the state of HRAS [PMID 7513258, 7629138, 7731718, 8387483, 8479541, 8490966 and 25 more]; KRAS, NRAS [PMID 10446041, 11399424, 12461567, 15082862, 15110798, 15179030 and 10 more].
- MET controls phosphorylation of SHC1 [PMID 7731718, 8084588, 8939605, 8947042, 9083103, 11114738 and 79 more]; SHC2, SHC3 [PMID 11114738].
- Found in complexes with one another: GAB1, PIK3CA, PIK3R1 [PMID 10372961, 10508235, 11114738, 13678960, 14681455, 15689573 and 7 more].
- Found in complexes with one another: CRK, CRKL, GAB1 [PMID 9546424, 11114738].
- Found in complexes with one another: GAB1, GRB2, MET [PMID 15689573].
- Found in complexes with one another: GAB1, PIK3CB, PIK3R1 [PMID 10372961, 10508235, 11114738, 13678960, 14681455, 15689573 and 7 more].
- Found in complexes with one another: GAB1, PIK3CD, PIK3R1 [PMID 10372961, 10508235, 11114738, 13678960, 14681455, 15689573 and 6 more].
- Found in complexes with one another: GAB1, PLCG1 [PMID 11114738].
- Found in complexes with one another: GAB1, PLCG2 [PMID 11114738].
- Found in complexes with one another: GAB1, PTPN11 [PMID 10871282].
- Found in complexes with one another: GRB2, HGF, MET, SHC1, SOS1 [PMID 7556090, 8112292, 9489702, 9716598, 11071869, 11377828 and 8 more].
- Found in complexes with one another: GRB2, HGF, MET, SHC2, SOS2 [PMID 11377828, 15220003, 15689573, 16621671, 16998536, 17097148 and 1 more].
- Found in complexes with one another: GRB2, HGF, MET, SHC3, SOS1 [PMID 11377828, 16621671].
- Found in complexes with one another: MET, SRC.
- Found in complexes with one another: SHC2, SOS1 [PMID 11377828, 16621671].
- Found in complexes with one another: HRAS, SOS1 [PMID 9690470, 12628188, 14681455, 15507210, 15689573, 24550516 and 1 more].
- Found in complexes with one another: KRAS, SOS1 [PMID 15689573].
- Found in complexes with one another: NRAS, SOS1 [PMID 15689573].
- Found in complexes with one another: SHC1, SOS2 [PMID 11377828, 16621671].
- Found in complexes with one another: SHC3, SOS2 [PMID 11377828, 16621671].
- Found in complexes with one another: HRAS, SOS2 [PMID 15689573].
- Found in complexes with one another: KRAS, SOS2 [PMID 15689573].
- Found in complexes with one another: NRAS, SOS2 [PMID 15689573].
- Found in complexes with one another: CRK, CRKL, DOCK1 [PMID 11114738, 11146654, 16025104].
- Found in complexes with one another: DOCK1, RAC1 [PMID 11114738, 12134158].
- Found in complexes with one another: DOCK1, RAC2 [PMID 11114738].
- Found in complexes with one another: DOCK1, RAC3 [PMID 11114738].
- Found in complexes with one another: CRK, CRKL, RAPGEF1 [PMID 9546424, 9564038, 11114738, 11804588].
- Found in complexes with one another: RAP1A, RAPGEF1 [PMID 11114738].
- Found in complexes with one another: RAP1B, RAPGEF1 [PMID 11114738].